IMP biosynthesis via de novo pathway in Gloeobacter violaceus (strain ATCC 29082 / PCC 7421)

Class: Purine metabolism

Sub-pathway: 5-amino-1-(5-phospho-D-ribosyl)imidazole from N(2)-formyl-N(1)-(5-phospho-D-ribosyl)glycinamide
Step 1 of 2: Phosphoribosylformylglycinamidine synthase subunit PurL, gene purL (glr2113), UniProt Q7NIR9, EC 6.3.5.3
  N(2)-formyl-N(1)-(5-phospho-beta-D-ribosyl)glycinamide + L-glutamine + ATP + H2O = 2-formamido-N(1)-(5-O-phospho-beta-D-ribosyl)acetamidine + L-glutamate + ADP + phosphate + H(+) [RHEA:17129]
  Location: Cytoplasm
  Function: Part of the phosphoribosylformylglycinamidine synthase complex involved in the purines biosynthetic pathway. Catalyzes the ATP-dependent conversion of formylglycinamide ribonucleotide (FGAR) and glutamine to yield formylglycinamidine ribonucleotide (FGAM) and glutamate. The FGAM synthase complex is composed of three subunits. PurQ produces an ammonia molecule by converting glutamine to glutamate. PurL transfers the ammonia molecule to FGAR to form FGAM in an ATP-dependent manner. PurS interacts with PurQ and PurL and is thought to assist in the transfer of the ammonia molecule from PurQ to PurL.
  Evidence for the pathway: by sequence model
Step 1 of 2: Phosphoribosylformylglycinamidine synthase subunit PurQ, gene purQ (glr1325), UniProt Q7NL01, EC 6.3.5.3, 3.5.1.2
  N(2)-formyl-N(1)-(5-phospho-beta-D-ribosyl)glycinamide + L-glutamine + ATP + H2O = 2-formamido-N(1)-(5-O-phospho-beta-D-ribosyl)acetamidine + L-glutamate + ADP + phosphate + H(+) [RHEA:17129]
  L-glutamine + H2O = L-glutamate + NH4(+) [RHEA:15889]
  Location: Cytoplasm
  Function: Part of the phosphoribosylformylglycinamidine synthase complex involved in the purines biosynthetic pathway. Catalyzes the ATP-dependent conversion of formylglycinamide ribonucleotide (FGAR) and glutamine to yield formylglycinamidine ribonucleotide (FGAM) and glutamate. The FGAM synthase complex is composed of three subunits. PurQ produces an ammonia molecule by converting glutamine to glutamate. PurL transfers the ammonia molecule to FGAR to form FGAM in an ATP-dependent manner. PurS interacts with PurQ and PurL and is thought to assist in the transfer of the ammonia molecule from PurQ to PurL.
  Evidence for the pathway: by sequence model
Step 2 of 2: Phosphoribosylformylglycinamidine cyclo-ligase, gene purM (gll0720), UniProt Q7NMP5, EC 6.3.3.1
  2-formamido-N(1)-(5-O-phospho-beta-D-ribosyl)acetamidine + ATP = 5-amino-1-(5-phospho-beta-D-ribosyl)imidazole + ADP + phosphate + H(+) [RHEA:23032]
  Location: Cytoplasm
  Evidence for the pathway: by sequence model

Sub-pathway: 5-amino-1-(5-phospho-D-ribosyl)imidazole-4-carboxamide from 5-amino-1-(5-phospho-D-ribosyl)imidazole-4-carboxylate
Step 1 of 2: Phosphoribosylaminoimidazole-succinocarboxamide synthase, gene purC (glr1916), UniProt Q7NJB6, EC 6.3.2.6
  5-amino-1-(5-phospho-D-ribosyl)imidazole-4-carboxylate + L-aspartate + ATP = (2S)-2-[5-amino-1-(5-phospho-beta-D-ribosyl)imidazole-4-carboxamido]succinate + ADP + phosphate + 2 H(+) [RHEA:22628]
  Evidence for the pathway: by sequence model
